Aldh1a3 and aldh1a2 in retinoic acid signaling in Xenopus
Organism: Xenopus laevis
Type: Gene Ontology causal activity model
Gene products: aldh1a2.L, aldh1a3.L, cyp26a1.L, smad6.L, wnt8a.L

Steps, upstream to downstream:
1. activity of aldh1a3.L [morpholino experiment, mutant phenotype: PMID 35372345]
   is causally upstream of or within, positive effect (+) step 3 (retinoic acid biosynthetic process) [morpholino experiment, mutant phenotype: PMID 35372345]; step 2 (retinoic acid biosynthetic process) [mutant phenotype: PMID 35372345]
2. retinoic acid biosynthetic process
   occurs in: prechordal mesoderm [PMID 35372345]
   is causally upstream of or within, positive effect (+) head development [mutant phenotype: PMID 35372345]; step 12 (retinoic acid receptor signaling pathway)
3. retinoic acid biosynthetic process
   occurs in: dorsal marginal zone [PMID 35372345]
   is causally upstream of or within, positive effect (+) step 8 (anterior/posterior axis specification) [direct assay, morpholino experiment, mutant phenotype: PMID 35372345]
4. retinal dehydrogenase (NAD+) activity, enabled by aldh1a2.L [direct assay: PMID 35372345]
   part of: retinoic acid biosynthetic process [PMID 35372345]
   is causally upstream of or within, positive effect (+) step 8 (anterior/posterior axis specification) [mutant phenotype: PMID 35372345]
5. activity of wnt8a.L [mutant phenotype: PMID 35372345]
   is causally upstream of or within, positive effect (+) step 8 (anterior/posterior axis specification) [mutant phenotype: PMID 35372345]
6. retinoic acid 4-hydroxylase activity, enabled by cyp26a1.L [author statement supported by traceable reference, mutant phenotype: PMID 35372345]
   part of: retinoic acid catabolic process [PMID 35372345]
7. activity of smad6.L [mutant phenotype: PMID 35372345]
   is causally upstream of or within, positive effect (+) step 8 (anterior/posterior axis specification) [mutant phenotype: PMID 35372345]
8. anterior/posterior axis specification
   is causally upstream of head development [author statement supported by traceable reference: PMID 35372345]
9. retinoic acid biosynthetic process
   is causally upstream of or within, positive effect (+) step 10 (aldh1a3.L retinal dehydrogenase (NAD+) activity) [reverse transcription polymerase chain reaction: PMID 35372345]
10. retinal dehydrogenase (NAD+) activity, enabled by aldh1a3.L [author statement supported by traceable reference: PMID 35372345]
   part of: retinoic acid biosynthetic process [PMID 35372345]
11. retinoic acid catabolic process
   is causally upstream of or within, negative effect (-) step 12 (retinoic acid receptor signaling pathway) [mutant phenotype: PMID 35372345]
12. retinoic acid receptor signaling pathway
   is causally upstream of or within, positive effect (+) head development [mutant phenotype: PMID 35372345]